# References for The Pore-forming Synthetic KIA Peptide (KIA) Family (TC 1.D.117)

Strandberg, E., D. Bentz, P. Wadhwani, J. Bürck, and A.S. Ulrich. (2020). Terminal charges modulate the pore forming activity of cationic amphipathic helices. Biochim. Biophys. Acta. Biomembr 183243. [Epub: Ahead of Print]